Category: Cytokine
Organism: Homo sapiens
Source: ICELLNET complex, family

Members (245):
- ACVR1, ACVR1B, ACVR1C, ACVR2A, ACVR2B, ACVRL1, AMH, AMHR2, APP, BMP10, BMP15, BMP2, BMP4, BMP5, BMP6, BMP7, BMP8A, BMP8B, BMPR1A, BMPR1B, BMPR2, C4BPA, CD1B, CD248, CD4, CD40, CD74, CD9, CD93, CLCF1, CNTF, CNTFR, CRLF1, CRLF2, CSF1, CSF1R, CSF2, CSF2RA, CSF2RB, CSF3, CSF3R, CTF1, CXCR2, CXCR4, EBI3, EDA, EDA2R, EDAR, EPO, EPOR
- FAM3C, FAS, FASLG, FLT3, FLT3LG, GDF1, GDF10, GDF11, GDF15, GDF2, GDF3, GDF5, GDF6, GDF7, GDF9, GFRAL, GH1, GH2, GHR, GRN, ICAM5, IFNA10, IFNA13, IFNA14, IFNA16, IFNA17, IFNA2, IFNA21, IFNA4, IFNA5, IFNA6, IFNA7, IFNA8, IFNAR1, IFNAR2, IFNB1, IFNE, IFNG, IFNGR1, IFNGR2, IFNK, IFNL1, IFNL2, IFNL3, IFNLR1, IFNW1, IGFBP7, IGFBPL1, IL10, IL10RA
- IL10RB, IL11, IL11RA, IL12A, IL12B, IL12RB1, IL12RB2, IL13, IL13RA1, IL13RA2, IL15, IL15RA, IL16, IL17A, IL17B, IL17C, IL17F, IL17RA, IL17RB, IL17RC, IL17RE, IL18, IL18R1, IL18RAP, IL19, IL1A, IL1B, IL1F10, IL1R1, IL1R2, IL1RAP, IL1RAPL1, IL1RAPL2, IL1RL1, IL1RL2, IL1RN, IL2, IL20, IL20RA, IL20RB, IL21, IL21R, IL22, IL22RA1, IL22RA2, IL23A, IL23R, IL24, IL25, IL26
- IL27, IL27RA, IL2RA, IL2RB, IL2RG, IL3, IL31, IL31RA, IL33, IL34, IL36A, IL36B, IL36G, IL36RN, IL37, IL3RA, IL4, IL4R, IL5, IL5RA, IL6, IL6R, IL6ST, IL7, IL7R, IL9, IL9R, INHBA, INHBB, KIT, KITLG, LEP, LEPR, LIF, LIFR, LTA, LTB, LTBR, LTF, MIF, MPL, MSTN, NODAL, OSM, OSMR, PDGFA, PDGFB, PDGFC, PDGFD, PDGFRA
- PDGFRB, PI16, PRL, PRLR, SCD5, SIGIRR, STX1A, STX3, STX4, TGFB1, TGFB2, TGFB3, TGFBR1, TGFBR2, THPO, TNF, TNFRSF10A, TNFRSF10B, TNFRSF10C, TNFRSF10D, TNFRSF11A, TNFRSF11B, TNFRSF12A, TNFRSF13B, TNFRSF13C, TNFRSF14, TNFRSF17, TNFRSF1A, TNFRSF1B, TNFRSF21, TNFRSF25, TNFRSF6B, TNFRSF8, TNFSF10, TNFSF11, TNFSF12, TNFSF13, TNFSF13B, TNFSF14, TNFSF15, TNFSF8, TSLP, TXLNA, VWF, WFIKKN2